Pathway figure: A metabolic intermediate of the fructose-asparagine utilization pathway inhibits growth of a Salmonella fraB mutant
Paper: A metabolic intermediate of the fructose-asparagine utilization pathway inhibits growth of a Salmonella fraB mutant. Anice Sabag-Daigle, et al. Sci Rep. 2016;6:28117. PMC4941530, F1
Possible Homo sapiens genes, matched automatically to the figure's text: WDTC1, FASN

Caption: The five fra genes are unique to Salmonella while the surrounding treF and gor genes are conserved between E. coli and Salmonella. A proteomic survey of subcellular fractions determined that FraE is periplasmic while FraB is cytoplasmic. The functions of FraD and FraB were proposed based on homology to the E. coli FrlD and FrlB proteins involved in fructose-lysine metabolism, and the inability of a fraB mutant to grow on F-Asn. In this report, we confirm that 6-phosphofructose-aspartate (6-P-F-Asp) is the product of FraD and the substrate of FraB.
